Pathway figure: Mitochondrial regulation of apoptosis
Paper: Mitochondria and cell signalling. Stephen W. G. Tait, et al. J Cell Sci. 2012 Feb 15;125(4):807-815. PMC3311926, Fig. 1
Possible Homo sapiens genes, matched automatically to the figure's text: BAX, BID, XIAP

Caption: Mitochondrial regulation of apoptosis. Left: in the intrinsic pathway of apoptosis, pro-apoptotic stimuli such as DNA damage activate BH3-only proteins that, in turn, activate BAX and BAK. Active BAX and BAK cause mitochondrial outer membrane permeabilisation (MOMP), leading to release of proteins from the intermembrane space, including cytochrome c and SMAC (and Omi; not shown), which activate caspases and thereby cause apoptosis. MOMP can also lead to caspase-independent cell death. Right: in the extrinsic pathway, activation of cell surface death receptors leads to activation of the initiator caspase-8. In type II cells, mitochondria are required for apoptosis. Following death-receptor ligation, caspase-8 is activated at the OMM where it cleaves and activates the BH3-only protein BID, leading to BAX and BAK activation, leading to MOMP.
